# KBTBD6 (kelch repeat and BTB domain containing 6)

Organism: Homo sapiens
Source: UbiBrowser, known E3 ligase substrates

E3 family: BTB_3

Substrates (1):
- TIAM1 (TIAM Rac1 associated GEF 1): Thus, we conclude that TIAM1 is ubiquitylated by CUL3KBTBD6/7, possibly by K48-linked chains; PMID 25684205
